# TLR3-RIPK3 signaling pathway
KEGG network element N01633, Homo sapiens
Type: Reference

Definition
TLR3 -> TICAM1 -> RIPK3

Steps
(1) TLR3 activates TICAM1.
(2) TICAM1 activates RIPK3.

Genes
- TLR3; toll like receptor 3 (GeneID 7098)
- TICAM1; TIR domain containing adaptor molecule 1 (GeneID 148022)
- RIPK3; receptor interacting serine/threonine kinase 3 (GeneID 11035)

Network maps
- Necroptosis (nt06527)

Pathways
- Necroptosis (hsa04217)

References
- Dondelinger Y et al. An evolutionary perspective on the necroptotic pathway. Trends Cell Biol 26:721-32 (2016) doi:10.1016/j.tcb.2016.06.004
- Humphries F et al. RIP kinases: key decision makers in cell death and innate immunity. Cell Death Differ 22:225-36 (2015) doi:10.1038/cdd.2014.126
